Allergens (part 1 of 2)
Homo sapiens, Comparative Toxicogenomics Database, MeSH D000485

Allergens results in increased expression of mRNA:
- A2ML1, ABCA12, ACP3, ADGRB3, ADH1C, ADH7, ALKAL1, ALOX15, ASGR2, ATP13A5, BCL2L15, C6orf132, C8A, C8orf82, CBARP, CCL26, CD177, CD1A, CD1C, CDH26, CEACAM1, CEBPE, CEP72, CLEC10A, CPA3, CPLX2, CRLF2, CSMD3, CTTNBP2, DAAM2, DDX46, DTL, EPHX4, FAM117B, FAM186A, SACK1C, FBN2, FETUB, FLT3, GABRG3, GATA1, GFRA2, GGT5, GP1BB, GPR35, H2AC18, HAS3, HHLA1, HOMER2, HPDL, HRH4, HSPB8, IL33R, KCNH2, KCNJ1, KCNJ11, KCNK10, KIF20A, KIF2C, KRT1, KRT16, KRT78, KYAT1, LAMP5, LILRA4, LRRC4B, LYPD1, LYST, MAP2, MAP2K6, MYBL2, NAA25, NAV1, NCKAP5, NOS2, NOX4, NTRK2, NTS, OLIG2, OXER1, P2RY14, P2RY6, PACSIN3, PCLAF, PFKP, PI15, PIK3R6, PMCH, POLQ, PROCR, PTCHD4, RCBTB1, RNF144A, RPIA, RRM2, RTKN2, SAMD14, SEMA7A, SERPINA11, SERPINF2, SHISA8, SIGLEC10, SIGLEC6, SIGLEC8, SLC24A3, SLC29A4, SLC6A14, SLC9A3, SLC9B2, SNCA, SORL1, SPIB, SPINK5, SPRR1B, SPRR2A, SPRR2D, SPRR3, SRSF4, STATH, SYT2, TMEM64, TMPRSS11A, TNC, TNFRSF13C, TNFSF14, TPSD1, UHRF1, UPK1B, VTCN1, VWF, WDR55, ZBTB32, ZMAT4, ZNF697, ZNF710, ZNF714 (PMID 38851342)
- ACKR2, BCAP31, C2, C4B, CD74, CD82, CD99, CFD, CFI, CIITA, CSF1, CTSC, FN1, HLA-A, HLA-C, HLA-DRB3, IFI35, IFNAR2, ELP1, IKBKB, IKBKE, IKBKG, IL1R1, IRAK3, IRF3, IRF5, IRF7, ITLN1, KIT, LTB4R, LTBR, LTF, MIR15A, MIR200A, MIR22, MIR324, MIR340, MIR551B, MUC1, NFATC1, PDCD2, PIGR, PSMB10, PTPN2, SIGIRR, SRC, STAT2, STAT3, STAT4, STAT5A, STAT6, TGFB1, TGFBR1, TGFBR2, TIRAP, STING1, TNFRSF11A, TNFSF10, TNFSF12, TYK2, XBP1, ZAP70 (PMID 27283384)

Allergens results in decreased expression of mRNA:
- ACKR3, ADAMTS15, ADAMTSL4, AGRP, ANGPT4, AOC3, APOC1, C11orf91, C1QA, CAMP, CD5L, CD80, CEACAM8, CEL, CENPM, CNN1, CNTD1, COL12A1, CPED1, CSF3, CXCL12, CXCL3, CXCL5, CXCL6, CYP24A1, EID3, FABP4, FANCA, FCGR1A, FEZ1, FFAR4, FGF10, FHOD3, FXYD1, GAS1, GNMT, GREM1, HOXC4, IL12A, IQSEC3, KMO, LRRC4C, LRRC55, MARCO, MCEMP1, MEX3A, MME, MS4A7, MSR1, MTNR1A, MYO7B, NEURL3, NKD2, NOVA2, OLR1, PAM, PDE1C, PECAM1, PGLYRP4, PIP, PLK2, PNMA2, PNMA6A, PTGER3, PTPRO, RBP4, RSPO3, SCARF2, SCGB2A1, SEPTIN4, SERPINB11, SHISA2, SIGLEC1, SIGLEC11, SIRPB1, SLC47A2, SLC5A1, SLITRK4, SOWAHA, SPARC, SSX4, ST8SIA2, STXBP1, TAFA5, TEX14, TFF1, TMEM47, TNNI2, TREM1, TRH, VASN, VSIG4, VTN, ZNF559 (PMID 38851342)
- AHR, ARHGDIB, C1QBP, CCL3, CD164, CD46, CD81, CDKN1A, CEACAM6, CFH, CTNNB1, CXCL1, CXCL2, CXCL8, CXCR4, FCER1A, HLA-DPA1, IFI16, IFIT2, IFNGR1, IKZF2, IL2RG, ITGB1, LY96, MAPK1, MIR130A, MIR183, MIR28, MIR331, NFATC3, NFIL3, NFKB1, NFKBIA, NFKBIZ, PRDM1, PSMB7, PTGER4, PTGS2, PTPN6, RORC, SMAD5, SOCS3, STAT5B, SYK, TAGAP, TBK1, TCF4, TNFAIP3, TP53 (PMID 27283384)

Allergens results in increased expression of protein:
- ANPEP, CD164, CD63, ENPP3 (PMID 18180381)
- RNASE3 (PMID 10573242)

Interactions in context:
- [Allergens co-treated with Vehicle Emissions] results in increased expression of ACKR2 mRNA (PMID 27283384)
- [[Vehicle Emissions results in increased abundance of Particulate Matter] which co-treated with Allergens] results in increased expression of ACP3 mRNA (PMID 38851342)
- [Allergens co-treated with Vehicle Emissions] results in decreased expression of AHR mRNA (PMID 27283384)
- [[Vehicle Emissions results in decreased abundance of Particulate Matter] which co-treated with Allergens] results in decreased expression of ALB mRNA (PMID 38851342)
- [[Vehicle Emissions results in decreased abundance of Particulate Matter] which co-treated with Allergens] results in increased expression of ALB mRNA (PMID 38851342)
- Dasatinib inhibits the reaction [Allergens results in increased expression of ANPEP protein] (PMID 18180381)
- [[Vehicle Emissions results in decreased abundance of Particulate Matter] which co-treated with Allergens] results in increased expression of AQP5 mRNA (PMID 38851342)
- [[Vehicle Emissions results in increased abundance of Particulate Matter] which co-treated with Allergens] results in decreased expression of AQP7 mRNA (PMID 38851342)
- [[Vehicle Emissions results in increased abundance of Particulate Matter] which co-treated with Allergens] results in increased expression of ARHGAP11A mRNA (PMID 38851342)
- [[Vehicle Emissions results in increased abundance of Particulate Matter] which co-treated with Allergens] results in decreased expression of ASAH2 mRNA (PMID 38851342)
- [Allergens co-treated with Vehicle Emissions] results in decreased expression of C1QBP mRNA (PMID 27283384)
- [Allergens co-treated with Vehicle Emissions] results in increased expression of C2 mRNA (PMID 27283384)
- [Allergens co-treated with Vehicle Emissions] results in decreased expression of C3 mRNA (PMID 27283384)
- [Allergens co-treated with Vehicle Emissions] results in increased expression of C4B mRNA (PMID 27283384)
- [[Vehicle Emissions results in decreased abundance of Particulate Matter] which co-treated with Allergens] results in increased expression of C4BPA mRNA (PMID 38851342)
- [[Vehicle Emissions results in increased abundance of Particulate Matter] which co-treated with Allergens] results in increased expression of C4BPA mRNA (PMID 38851342)
- [[Vehicle Emissions results in increased abundance of Particulate Matter] which co-treated with Allergens] results in increased expression of CAMK2B mRNA (PMID 38851342)
- [Allergens co-treated with Vehicle Emissions] results in increased expression of CASP1 mRNA (PMID 27283384)
- [Allergens co-treated with Vehicle Emissions] results in increased expression of CCL22 mRNA (PMID 27283384)
- Dasatinib inhibits the reaction [Allergens results in increased expression of CD164 protein] (PMID 18180381)
- [[Vehicle Emissions results in increased abundance of Particulate Matter] which co-treated with Allergens] results in increased expression of CD1A mRNA (PMID 38851342)
- [[Vehicle Emissions results in increased abundance of Particulate Matter] which co-treated with Allergens] results in increased expression of CD1B mRNA (PMID 38851342)
- [Allergens co-treated with Vehicle Emissions] results in increased expression of CD3E mRNA (PMID 27283384)
- [Allergens co-treated with Vehicle Emissions] results in increased expression of CD44 mRNA (PMID 27283384)
- [Allergens co-treated with Vehicle Emissions] results in decreased expression of CD55 mRNA (PMID 27283384)
- [Allergens co-treated with Vehicle Emissions] results in increased expression of CD59 mRNA (PMID 27283384)
- Dasatinib inhibits the reaction [Allergens results in increased expression of CD63 protein] (PMID 18180381)
- [Allergens co-treated with Vehicle Emissions] results in increased expression of CD74 mRNA (PMID 27283384)
- [Vehicle Emissions results in increased abundance of Particulate Matter] inhibits the reaction [Allergens results in increased expression of CD80 mRNA] (PMID 38851342)
- [Allergens co-treated with Vehicle Emissions] results in increased expression of CD82 mRNA (PMID 27283384)
- [Allergens co-treated with Vehicle Emissions] results in increased expression of CD8A mRNA (PMID 27283384)
- [Allergens co-treated with Vehicle Emissions] results in decreased expression of CD9 mRNA (PMID 27283384)
- [Allergens co-treated with Vehicle Emissions] results in increased expression of CD96 mRNA (PMID 27283384)
- [Allergens co-treated with Vehicle Emissions] results in increased expression of CD99 mRNA (PMID 27283384)
- [[Vehicle Emissions results in decreased abundance of Particulate Matter] which co-treated with Allergens] results in increased expression of CDC20 mRNA (PMID 38851342)
- [[Vehicle Emissions results in increased abundance of Particulate Matter] which co-treated with Allergens] results in increased expression of CDCA7L mRNA (PMID 38851342)
- [Allergens co-treated with Vehicle Emissions] results in decreased expression of CDKN1A mRNA (PMID 27283384)
- [Allergens co-treated with Vehicle Emissions] results in decreased expression of CEBPB mRNA (PMID 27283384)
- [Allergens co-treated with Vehicle Emissions] results in decreased expression of CFB mRNA (PMID 27283384)
- [Allergens co-treated with Vehicle Emissions] results in increased expression of CFD mRNA (PMID 27283384)
- [Allergens co-treated with Vehicle Emissions] results in decreased expression of CFH mRNA (PMID 27283384)
- [[Vehicle Emissions results in increased abundance of Particulate Matter] which co-treated with Allergens] results in increased expression of CHRFAM7A mRNA (PMID 38851342)
- [[Vehicle Emissions results in increased abundance of Particulate Matter] which co-treated with Allergens] results in increased expression of CHRNA5 mRNA (PMID 38851342)
- [Allergens co-treated with Vehicle Emissions] results in decreased expression of CHUK mRNA (PMID 27283384)
- [Allergens co-treated with Vehicle Emissions] results in increased expression of CIITA mRNA (PMID 27283384)
- [[Vehicle Emissions results in decreased abundance of Particulate Matter] which co-treated with Allergens] results in decreased expression of CSF3 mRNA (PMID 38851342)
- [[Vehicle Emissions results in decreased abundance of Particulate Matter] which co-treated with Allergens] results in increased expression of CSF3 mRNA (PMID 38851342)
- [Allergens co-treated with Vehicle Emissions] results in decreased expression of CTNNB1 mRNA (PMID 27283384)
- [[Vehicle Emissions results in increased abundance of Particulate Matter] which co-treated with Allergens] results in increased expression of CTTNBP2 mRNA (PMID 38851342)
- [Allergens co-treated with Vehicle Emissions] results in decreased expression of CXCL1 mRNA (PMID 27283384)
- [Allergens co-treated with Vehicle Emissions] results in decreased expression of CXCL2 mRNA (PMID 27283384)
- [Allergens co-treated with Vehicle Emissions] results in decreased expression of CXCL8 mRNA (PMID 27283384)
- [[Vehicle Emissions results in decreased abundance of Particulate Matter] which co-treated with Allergens] results in increased expression of DAAM2 mRNA (PMID 38851342)
- [[Vehicle Emissions results in increased abundance of Particulate Matter] which co-treated with Allergens] results in increased expression of DKC1 mRNA (PMID 38851342)
- [Allergens co-treated with Vehicle Emissions] results in decreased expression of DPP4 mRNA (PMID 27283384)
- [[Vehicle Emissions results in decreased abundance of Particulate Matter] which co-treated with Allergens] results in increased expression of DPP4 mRNA (PMID 38851342)
- Dasatinib inhibits the reaction [Allergens results in increased expression of ENPP3 protein] (PMID 18180381)
- [[Vehicle Emissions results in decreased abundance of Particulate Matter] which co-treated with Allergens] results in increased expression of FAIM2 mRNA (PMID 38851342)
- [[Vehicle Emissions results in increased abundance of Particulate Matter] which co-treated with Allergens] results in increased expression of FAM117B mRNA (PMID 38851342)
- [[Vehicle Emissions results in decreased abundance of Particulate Matter] which co-treated with Allergens] results in increased expression of FAM83D mRNA (PMID 38851342)
- [Allergens co-treated with Vehicle Emissions] results in decreased expression of FCER1A mRNA (PMID 27283384)
- [Allergens co-treated with Vehicle Emissions] results in decreased expression of FCGR2A mRNA (PMID 27283384)
- [Allergens co-treated with Vehicle Emissions] results in increased expression of FKBP5 mRNA (PMID 27283384)
- [[Vehicle Emissions results in increased abundance of Particulate Matter] which co-treated with Allergens] results in decreased expression of FXYD1 mRNA (PMID 38851342)
- [Allergens co-treated with Vehicle Emissions] results in increased expression of FYN mRNA (PMID 27283384)
- [[Vehicle Emissions results in increased abundance of Particulate Matter] which co-treated with Allergens] results in increased expression of FZD5 mRNA (PMID 38851342)
- [[Vehicle Emissions results in increased abundance of Particulate Matter] which co-treated with Allergens] results in decreased expression of GSG1L mRNA (PMID 38851342)
- [Vehicle Emissions results in decreased abundance of Particulate Matter] inhibits the reaction [Allergens results in increased expression of H2AC18 mRNA] (PMID 38851342)
- [[Vehicle Emissions results in decreased abundance of Particulate Matter] which co-treated with Allergens] results in increased expression of H2AC18 mRNA (PMID 38851342)
- [[Vehicle Emissions results in increased abundance of Particulate Matter] which co-treated with Allergens] results in increased expression of H2AC18 mRNA (PMID 38851342)
- [Allergens co-treated with Vehicle Emissions] results in increased expression of HLA-A mRNA (PMID 27283384)
- [Allergens co-treated with Vehicle Emissions] results in increased expression of HLA-B mRNA (PMID 27283384)
- [Allergens co-treated with Vehicle Emissions] results in increased expression of HLA-C mRNA (PMID 27283384)
- [Allergens co-treated with Vehicle Emissions] results in increased expression of HLA-DRB1 mRNA (PMID 27283384)
- [Allergens co-treated with Vehicle Emissions] results in increased expression of HLA-DRB3 mRNA (PMID 27283384)
- [Allergens co-treated with Vehicle Emissions] results in increased expression of ICAM1 mRNA (PMID 27283384)
- [Allergens co-treated with Vehicle Emissions] results in increased expression of IFNAR2 mRNA (PMID 27283384)
- [Allergens co-treated with Vehicle Emissions] results in decreased expression of IFNGR1 mRNA (PMID 27283384)
- [Allergens co-treated with Vehicle Emissions] results in increased expression of IKBKAP mRNA (PMID 27283384)
- [Allergens co-treated with Vehicle Emissions] results in increased expression of IKBKB mRNA (PMID 27283384)
- [Allergens co-treated with Vehicle Emissions] results in increased expression of IKBKG mRNA (PMID 27283384)
- [Allergens co-treated with Vehicle Emissions] results in increased expression of IL16 mRNA (PMID 27283384)
- [Allergens co-treated with Vehicle Emissions] results in decreased expression of IL4R mRNA (PMID 27283384)
- [Allergens co-treated with Vehicle Emissions] results in increased expression of IL6R mRNA (PMID 27283384)
- [Allergens co-treated with Vehicle Emissions] results in decreased expression of IL6ST mRNA (PMID 27283384)
- [Allergens co-treated with Vehicle Emissions] results in increased expression of IRAK4 mRNA (PMID 27283384)
- [Allergens co-treated with Vehicle Emissions] results in increased expression of IRF3 mRNA (PMID 27283384)
- [Allergens co-treated with Vehicle Emissions] results in increased expression of IRF5 mRNA (PMID 27283384)
- [Allergens co-treated with Vehicle Emissions] results in increased expression of IRF7 mRNA (PMID 27283384)
- [Allergens co-treated with Vehicle Emissions] results in increased expression of IRF8 mRNA (PMID 27283384)
- [Allergens co-treated with Vehicle Emissions] results in increased expression of ITGAL mRNA (PMID 27283384)
- [Allergens co-treated with Vehicle Emissions] results in decreased expression of ITGB1 mRNA (PMID 27283384)
- [[Vehicle Emissions results in increased abundance of Particulate Matter] which co-treated with Allergens] results in increased expression of KAT2B mRNA (PMID 38851342)
- [[Vehicle Emissions results in increased abundance of Particulate Matter] which co-treated with Allergens] results in increased expression of KLF3 mRNA (PMID 38851342)
- [Allergens co-treated with Vehicle Emissions] results in increased expression of LILRA3 mRNA (PMID 27283384)
- [[Vehicle Emissions results in increased abundance of Particulate Matter] which co-treated with Allergens] results in decreased expression of LRP8 mRNA (PMID 38851342)
- [Allergens co-treated with Vehicle Emissions] results in increased expression of LTB4R mRNA (PMID 27283384)
- [Allergens co-treated with Vehicle Emissions] results in increased expression of LTBR mRNA (PMID 27283384)
- [Allergens co-treated with Vehicle Emissions] results in increased expression of LY96 mRNA (PMID 27283384)
- [Allergens co-treated with Vehicle Emissions] results in increased expression of MAP4K2 mRNA (PMID 27283384)
- [Allergens co-treated with Vehicle Emissions] results in increased expression of MAP4K4 mRNA (PMID 27283384)
- [Allergens co-treated with Vehicle Emissions] results in increased expression of MAPK14 mRNA (PMID 27283384)
